eicosapentaenoic acid ethyl ester
Rattus norvegicus, Comparative Toxicogenomics Database, MeSH C035276

Eicosapentaenoic acid ethyl ester results in decreased activity of protein:
- F10, F11, F12, F2, F5, F7, F8, F9 (PMID 14614217)

Eicosapentaenoic acid ethyl ester results in increased expression of protein:
- Plat, Plg (PMID 14614217)

Eicosapentaenoic acid ethyl ester results in decreased expression of protein:
- Serpine1, Serpinf2 (PMID 14614217)

Interactions in context:
- bisphenol A diglycidyl ether inhibits the reaction [eicosapentaenoic acid ethyl ester inhibits the reaction [Methotrexate results in increased expression of BECN1 protein]] (PMID 37450014)
- eicosapentaenoic acid ethyl ester inhibits the reaction [Methotrexate results in increased expression of BECN1 protein] (PMID 37450014)
- bisphenol A diglycidyl ether inhibits the reaction [eicosapentaenoic acid ethyl ester inhibits the reaction [Methotrexate results in increased expression of CASP3 protein]] (PMID 37450014)
- eicosapentaenoic acid ethyl ester inhibits the reaction [Methotrexate results in increased expression of CASP3 protein] (PMID 37450014)
- bisphenol A diglycidyl ether inhibits the reaction [eicosapentaenoic acid ethyl ester inhibits the reaction [Methotrexate results in increased expression of IL1B protein]] (PMID 37450014)
- eicosapentaenoic acid ethyl ester inhibits the reaction [Methotrexate results in increased expression of IL1B protein] (PMID 37450014)
- bisphenol A diglycidyl ether inhibits the reaction [eicosapentaenoic acid ethyl ester inhibits the reaction [Methotrexate results in increased expression of TNF protein]] (PMID 37450014)
- eicosapentaenoic acid ethyl ester inhibits the reaction [Methotrexate results in increased expression of TNF protein] (PMID 37450014)
- eicosapentaenoic acid ethyl ester inhibits the reaction [Methotrexate results in increased expression of TP53 protein] (PMID 37450014)

Effects on cell and tissue processes:
- bisphenol A diglycidyl ether inhibits the reaction [eicosapentaenoic acid ethyl ester inhibits the reaction [Methotrexate results in increased apoptotic process]], in Testis (PMID 37450014)
- bisphenol A diglycidyl ether inhibits the reaction [eicosapentaenoic acid ethyl ester inhibits the reaction [[Methotrexate results in increased apoptotic process] which results in increased expression of TP53 protein]], in Testis (PMID 37450014)
- eicosapentaenoic acid ethyl ester inhibits the reaction [Methotrexate results in increased apoptotic process], in Testis (PMID 37450014)
- eicosapentaenoic acid ethyl ester inhibits the reaction [[Methotrexate results in increased apoptotic process] which results in increased expression of TP53 protein], in Testis (PMID 37450014)
- eicosapentaenoic acid ethyl ester results in increased cell migration, in Aorta, Endothelial Cells (PMID 14614217)
- eicosapentaenoic acid ethyl ester results in decreased cholesterol biosynthetic process, in Blood Platelets (PMID 14614217)
- bisphenol A diglycidyl ether inhibits the reaction [eicosapentaenoic acid ethyl ester inhibits the reaction [[Methotrexate results in increased DNA modification] which results in increased abundance of 8-Hydroxy-2'-Deoxyguanosine]], in Testis (PMID 37450014)
- eicosapentaenoic acid ethyl ester inhibits the reaction [[Methotrexate results in increased DNA modification] which results in increased abundance of 8-Hydroxy-2'-Deoxyguanosine], in Testis (PMID 37450014)
- bisphenol A diglycidyl ether inhibits the reaction [eicosapentaenoic acid ethyl ester inhibits the reaction [[Methotrexate results in increased lipid oxidation] which results in increased abundance of Malondialdehyde]], in Testis (PMID 37450014)
- eicosapentaenoic acid ethyl ester inhibits the reaction [[Methotrexate results in increased lipid oxidation] which results in increased abundance of Malondialdehyde], in Testis (PMID 37450014)
- eicosapentaenoic acid ethyl ester results in increased phospholipid biosynthetic process, in Blood Platelets (PMID 14614217)
- eicosapentaenoic acid ethyl ester results in increased positive regulation of blood coagulation, in Plasma (PMID 14614217)
- eicosapentaenoic acid ethyl ester inhibits the reaction [Adenosine Diphosphate results in increased positive regulation of platelet aggregation], in Plasma (PMID 14614217)
- bisphenol A diglycidyl ether inhibits the reaction [eicosapentaenoic acid ethyl ester inhibits the reaction [[Methotrexate affects testosterone biosynthetic process] which results in decreased abundance of Testosterone]], in Serum (PMID 37450014)
- eicosapentaenoic acid ethyl ester inhibits the reaction [[Methotrexate affects testosterone biosynthetic process] which results in decreased abundance of Testosterone], in Serum (PMID 37450014)
